EC 1.14.14.75: fenbendazole monooxygenase (4'-hydroxylating)

Other names: CYP2C19
Class: Oxidoreductases (EC 1.-.-.-) > Acting on paired donors, with incorporation or reduction of molecular oxygen. The oxygen incorporated need not be derived from O2 (EC 1.14.-.-) > With reduced flavin or flavoprotein as one donor, and incorporation of one atom of oxygen (EC 1.14.14.-)
Reaction catalysed:
- fenbendazole + reduced [NADPH--hemoprotein reductase] + O2 = 4'-hydroxyfenbendazole + oxidized [NADPH--hemoprotein reductase] + H2O + H(+)
Rhea reactions: fenbendazole + reduced [NADPH--hemoprotein reductase] + O2 = 4'-hydroxyfenbendazole + oxidized [NADPH--hemoprotein reductase] + H2O + H(+) (RHEA:56292)
Comments:
- CYP2C19 is microsomal cytochrome P450 monooxygenase that catalyzes the hydroxylation of the benzene ring of fenbendazole, a broad-spectrum anthelmintic used against gastrointestinal nematodes and the larval stages of cestodes.
- This activity is also carried out by CYP2J2. cf. EC 1.14.14.74.
- CYP2C19 does not act on albendazole.
Cofactors recorded on its proteins: heme (1)
Pathways recorded on its proteins:
- Lipid metabolism; fatty acid metabolism (1)
- Terpene metabolism; (4R)-limonene degradation (1)

Swiss-Prot proteins (1 in 1 organisms):
- Homo sapiens (Human): CYP2C19 (P33261)
